# LMNTD1
Organism: Homo sapiens
Identifier: Q8N9Z9
Protein name: Lamin tail domain-containing protein 1

Regulation collected from pathway and interaction resources:
AR (Androgen receptor) regulates transcription of LMNTD1 [HTRIdb; PMID 20610535]
Small molecules without a cited paper, each acts on LMNTD1: 60953 [CancerDrugsDB]

Intercellular roles and location: intracellular